T-box(Ala) regulon
Streptococcus uberis 0140J, RegPrecise 3

Biological process: Amino acid metabolism
Effector: Ala-tRNA
Regulator family: RF00230
Regulog: T-box(Ala) - Streptococcaceae
Regulator type: RNA regulatory element
Size: 1 genes in 1 operons
Method: comparative genomics reconstruction; positions are relative to the first gene's start codon

Regulated operons:
- alaS. Element: TAAGTTAGTTAAGAA... at -253 (score 41.9). Genes: alaS (SUB1230): Alanyl-tRNA synthetase (EC 6.1.1.7).
